Mn(III) 5,10,15,20-tetrakis(N-methylpyridinium-2-yl)porphyrin
Bos taurus, Comparative Toxicogenomics Database, MeSH C502230

Effects on cell and tissue processes:
- Mn(III) 5,10,15,20-tetrakis(N-methylpyridinium-2-yl)porphyrin inhibits the reaction [[[Ditiocarb co-treated with 6-anilino-5,8-quinolinedione] results in decreased trans-synaptic signaling by nitric oxide] which results in decreased positive regulation of relaxation of muscle], in Penis, Muscles (PMID 9630350)
- Mn(III) 5,10,15,20-tetrakis(N-methylpyridinium-2-yl)porphyrin inhibits the reaction [[Ditiocarb co-treated with 6-anilino-5,8-quinolinedione] results in decreased trans-synaptic signaling by nitric oxide], in Penis, Muscles (PMID 9630350)
